Enzyme: MAP2K3
Species: Mus musculus
Database: iPTMnet
Note: the organism is that of the substrates

Substrates (phosphorylation sites) (1):
- Mapk11 (mitogen-activated protein kinase 11): T180 (UniProt); Y182 (UniProt); PMID 20004242
